Organism: Homo sapiens
Source: CORUM
Cell line: Sf9 cells
Purification: coimmunoprecipitation
Reference: PMID 25733868

Subunits (3):
- GNAS (GNAS complex locus): Guanine nucleotide-binding protein G(s) subunit alpha isoforms short
- GNB5 (G protein subunit beta 5): Guanine nucleotide-binding protein subunit beta-5
- GNG2 (G protein subunit gamma 2): Guanine nucleotide-binding protein G(I)/G(S)/G(O) subunit gamma-2

Complex: Heterotrimeric G protein complex (GNAS-L, GNB5, GNG2)
GNAS is alternatively spliced, the variant in this complex is GNAS-L.
Synonyms: GNAS-L-GNB4-GNG2 complex; G protein alpha-beta-gamma trimer; G-protein alpha(s)-L-beta5-gamma2 complex
Functions: heterotrimeric G-protein complex; signal transduction; regulation of G protein-coupled receptor signaling pathway
